IMP biosynthesis via salvage pathway in Streptococcus pyogenes serotype M18 (strain MGAS8232)

Class: Purine metabolism

Sub-pathway: IMP from hypoxanthine
Step 1 of 1: Hypoxanthine-guanine phosphoribosyltransferase, gene hpt (spyM18_0013), UniProt Q7CNQ9, EC 2.4.2.8
  hypoxanthine + 5-phospho-alpha-D-ribose 1-diphosphate => IMP + diphosphate [RHEA:17973]
  guanine + 5-phospho-alpha-D-ribose 1-diphosphate => GMP + diphosphate [RHEA:25424]
  Cofactors: Mg(2+)
  Location: Cytoplasm
  Function: Purine salvage pathway enzyme that catalyzes the transfer of the ribosyl-5-phosphate group from 5-phospho-alpha-D-ribose 1-diphosphate (PRPP) to the N9 position of the 6-oxopurines hypoxanthine and guanine to form the corresponding ribonucleotides IMP (inosine 5'-monophosphate) and GMP (guanosine 5'-monophosphate), with the release of PPi.
  Evidence for the pathway: by similarity
